A compound

Properties:
  Formula: C9H12O
  Exact mass: 136.0888
  Mol weight: 136.191

This compound is 4-Propylphenol.
KEGG compound C14311

Cross-references:
  CAS: 645-56-7
  PubChem: 17395311
  ChEBI: 34434
  NIKKAJI: J13.769C
